Col6a1 mouse PMID:19248115
Organism: Mus musculus
Type: Gene Ontology causal activity model
Gene products: Col6a1

Activities:
1. activity of Col6a1 [PMID 19248115]
   occurs in: cartilage [PMID 19248115]
2. activity of Col6a1 [PMID 19248115]
   occurs in: chondrocyte [PMID 19248115]
3. activity of Col6a1 [PMID 19248115]
   occurs in: extracellular matrix [PMID 19248115]
4. activity of Col6a1 [PMID 19248115]
   is causally upstream of or within response to mechanical stimulus [PMID 19248115]
5. activity of Col6a1 [PMID 19248115]
   is causally upstream of or within cartilage development [PMID 19248115]
6. activity of Col6a1 [PMID 19248115]
   is causally upstream of or within bone mineralization [PMID 19248115]
7. activity of Col6a1 [PMID 19248115]
   is causally upstream of or within ossification [PMID 19248115]
8. activity of Col6a1 [PMID 19248115]
   is causally upstream of or within skeletal muscle tissue development [PMID 19248115]